Candidate Homo sapiens genes, from OCR of the figure and alias matching: PTPN2, MICE, APOE, AN, CD86, TGFBI
Candidate Mus musculus genes, from OCR of the figure and alias matching: Ptpn2, Apoe, Stat3, Fasl, Cd86, Tgfbi

Caption: Various mechanisms of PTPN2 in different kinds of cells. Abnormal expression of PTPN2 in epithelial cells will result in many diseases through different mechanisms, such as p-STAT1/claudin-2 in inflammatory bowel, p38/NF-κB in renal cell damage, and JAK/STAT in diabetic periodontitis. The antibody of PTPN2 in APOE−/− mice inhibits atherosclerosis through diminishing p65/p38/STAT3 signaling pathway. What’s more, PTPN2 influences T cell function, including cell proliferation and IFN-γ production, through JAK/STAT signaling pathway.
Paper: PTPN2 in the Immunity and Tumor Immunotherapy: A Concise Review. Jiachun Song, et al. Int J Mol Sci. 2022 Sep;23(17):10025. PMC9456094, F2
Pathway figure: PTPN2 in the Immunity and Tumor Immunotherapy: A Concise Review
